pseudofisnin A biosynthetic gene cluster (FunBGCs FBGC00519)

Organism: Aspergillus thermomutatus HMR AF 39
Core enzymes: NRPS

Genes, in cluster order
- pseA (CDV56_102390; XP_026618556.1; 2491 aa, -): nonribosomal peptide synthetase PseA
- pseC (CDV56_103356; XP_026618557.1; 401 aa, +): methyltransferase PseC
- pseB (CDV56_103525; XP_026618558.1; 415 aa, -): indoleamine 2,3-dioxygenase PseB

References: PMID 36290102, doi:10.3390/antibiotics11101444